Organism: Acinetobacter baumannii (strain AYE)

Sub-pathway: L-arginine from L-ornithine and carbamoyl phosphate
Step 3 of 3: Argininosuccinate lyase, gene argH (ABAYE3511), UniProt B0VDE4, EC 4.3.2.1
  2-(N(omega)-L-arginino)succinate = fumarate + L-arginine [RHEA:24020]
  Location: Cytoplasm
  Evidence for the pathway: by sequence model

Sub-pathway: N(2)-acetyl-L-ornithine from L-glutamate
Step 2 of 4: Acetylglutamate kinase, gene argB (ABAYE2927), UniProt B0V8Y6, EC 2.7.2.8
  N-acetyl-L-glutamate + ATP = N-acetyl-L-glutamyl 5-phosphate + ADP [RHEA:14629]
  Location: Cytoplasm
  Function: Catalyzes the ATP-dependent phosphorylation of N-acetyl-L-glutamate.
  Evidence for the pathway: by sequence model
Step 3 of 4: N-acetyl-gamma-glutamyl-phosphate reductase, gene argC (ABAYE1653), UniProt B0V684, EC 1.2.1.38
  N-acetyl-L-glutamate 5-semialdehyde + phosphate + NADP(+) = N-acetyl-L-glutamyl 5-phosphate + NADPH + H(+) [RHEA:21588]
  Location: Cytoplasm
  Evidence for the pathway: by sequence model

Pathway: L-arginine biosynthesis (amino-acid biosynthesis) in Acinetobacter baumannii (strain AYE).
